si:ch211-185a18.2 (ZFIN:ZDB-GENE-120119-1)
Organism: Danio rerio
Type: Gene Ontology causal activity model

Annotated activities:
- si:ch211-185a18.2 acts causally upstream of or within smoothened signaling pathway [mutant phenotype: PMID 22028029]
- si:ch211-185a18.2 acts causally upstream of or within cilium assembly [mutant phenotype: PMID 22028029]
- si:ch211-185a18.2 acts causally upstream of or within photoreceptor cell outer segment organization [mutant phenotype: PMID 29396404]